(11R)-hydroperoxy-(9Z,12Z,15Z)-octadecatrienoate (cpd37475) in ModelSEED biochemistry

formula C18H29O4, charge -1; SMILES CC/C=C\C/C=C\[C@@H](/C=C\CCCCCCCC(=O)[O-])OO; InChIKey RYAKCZURVOCRAI-JZTOSSBESA-M

Synonyms: (9Z,11R,12Z,15Z)-11-hydroperoxyoctadeca-10,12,15-trienoate

ChEBI 133989

Formed in:
- O2 + Linolenate => (11R)-hydroperoxy-(9Z,12Z,15Z)-octadecatrienoate (rxn53108)
Consumed in:
- (11R)-hydroperoxy-(9Z,12Z,15Z)-octadecatrienoate <=> 9(S)-HPOT (rxn53115)
- (11R)-hydroperoxy-(9Z,12Z,15Z)-octadecatrienoate <=> (13R)-hydroperoxy-(9Z,11E,15Z)-octadecatrienoate (rxn53116)